MetaCyc pathway class: Glycan Pathways

ModelSEED biochemistry holds 375 reactions in this class.

Narrower classes: Alginate Biosynthesis; Glycan Biosynthesis; Glycan Degradation; Glycogen and Starch Biosynthesis; Glycosaminoglycan Biosynthesis; O-Antigen Biosynthesis; Polysaccharide Biosynthesis; Protein Glycosylation; Xylan Degradation; Xyloglucan Degradation

Pathways whose reactions all fall in this class (71):
- α-dystroglycan glycosylation (8 reactions)
- β-D-galactosaminyl-(1→3)-N-acetyl-α-D-galactosamine biosynthesis (4 reactions)
- (1,3)-β-D-xylan degradation (3 reactions)
- (1,4)-β-D-xylan degradation (2 reactions)
- 1,3-β-D-glucan biosynthesis (2 reactions)
- ABH and Lewis epitopes biosynthesis from type 1 precursor disaccharide (11 reactions)
- ABH and Lewis epitopes biosynthesis from type 2 precursor disaccharide (14 reactions)
- acetan biosynthesis (14 reactions)
- alginate biosynthesis I (algal) (5 reactions)
- alginate biosynthesis II (bacterial) (9 reactions)
- biosynthesis of Lewis epitopes (H. pylori) (13 reactions)
- carrageenan biosynthesis (2 reactions)
- cellulose biosynthesis (2 reactions)
- cellulose degradation I (cellulosome) (2 reactions)
- chitin biosynthesis (16 reactions)
- chondroitin biosynthesis (5 reactions)
- chondroitin sulfate biosynthesis (17 reactions)
- chondroitin sulfate biosynthesis (late stages) (5 reactions)
- chondroitin sulfate degradation (metazoa) (1 reactions)
- complex N-linked glycan biosynthesis (plants) (15 reactions)
- complex N-linked glycan biosynthesis (vertebrates) (17 reactions)
- D-sorbitol biosynthesis I (3 reactions)
- dermatan sulfate biosynthesis (17 reactions)
- dermatan sulfate biosynthesis (late stages) (4 reactions)
- dermatan sulfate degradation (metazoa) (1 reactions)
- Escherichia coli serotype O86 O-antigen biosynthesis (7 reactions)
- Escherichia coli serotype O9a O-antigen biosynthesis (10 reactions)
- fructan biosynthesis (8 reactions)
- fructan degradation (5 reactions)
- glucuronoarabinoxylan degradation (1 reactions)
- glycogen biosynthesis I (from ADP-D-Glucose) (5 reactions)
- glycogen biosynthesis II (from UDP-D-Glucose) (7 reactions)
- glycogen biosynthesis III (from α-maltose 1-phosphate) (10 reactions)
- glycosaminoglycan-protein linkage region biosynthesis (8 reactions)
- heparan sulfate biosynthesis (22 reactions)
- heparan sulfate biosynthesis (late stages) (14 reactions)
- homogalacturonan biosynthesis (3 reactions)
- homogalacturonan degradation (1 reactions)
- i antigen and I antigen biosynthesis (8 reactions)
- L-arabinan degradation (2 reactions)
- Lipid A-core biosynthesis (E. coli K-12) (16 reactions)
- mucin core 1 and core 2 O-glycosylation (10 reactions)
- mucin core 3 and core 4 O-glycosylation (4 reactions)
- pectin degradation I (5 reactions)
- plant arabinogalactan type II degradation (1 reactions)
- Primary Cell Wall (6 reactions)
- protein N-glycosylation (bacterial) (11 reactions)
- protein N-glycosylation (Haloferax volcanii) (11 reactions)
- protein N-glycosylation (Methanococcus voltae) (5 reactions)
- protein N-glycosylation initial phase (eukaryotic) (22 reactions)
- protein N-glycosylation processing phase (plants and animals) (22 reactions)
- protein N-glycosylation processing phase (yeast) (5 reactions)
- protein O-[N-acetyl]-glucosylation (2 reactions)
- protein O-glycosylation (Neisseria) (10 reactions)
- protein O-mannosylation I (yeast) (8 reactions)
- protein O-mannosylation II (mammals, core M1 and core M2) (6 reactions)
- protein O-mannosylation III (mammals, core M3) (6 reactions)
- rhamnogalacturonan type I degradation I (1 reactions)
- starch biosynthesis (13 reactions)
- starch degradation I (2 reactions)
- terminal O-glycans residues modification (via type 2 precursor disaccharide) (13 reactions)
- trehalose biosynthesis II (3 reactions)
- trehalose biosynthesis IV (1 reactions)
- trehalose degradation II (cytosolic) (3 reactions)
- UDP-N-acetyl-D-glucosamine biosynthesis II (12 reactions)
- xanthan biosynthesis (12 reactions)
- xylogalacturonan biosynthesis (1 reactions)
- xyloglucan biosynthesis (10 reactions)
- xyloglucan degradation I (endoglucanase) (1 reactions)
- xyloglucan degradation II (exoglucanase) (14 reactions)
- xyloglucan degradation III (cellobiohydrolase) (1 reactions)